Pathway figure: Metabolic pathway for the production of n-butanol, 2-butanol, and isobutanol
Paper: Toward glycerol biorefinery: metabolic engineering for the production of biofuels and chemicals from glycerol. Zhen Chen, et al. Biotechnol Biofuels. 2016;9:205. PMC5048440, Fig. 3

Caption: Metabolic pathway for the production of n-butanol, 2-butanol, and isobutanol. adc acetolactate decarboxylase; adhA alcohol dehydrogenase; ilvC keto-acid reducto-isomerase; ilvIH acetolactate synthase; kivd α-ketoisovalerate decarboxylase; ldhA lactate dehydrogenase; pduCDE: diol dehydratase
